Pathway figure: Rapid Construction of Substituted Dihydrothiophene Ureidoformamides at Room Temperature Using Diisopropyl Ethyl Ammonium Acetate: A Green Perspective
Paper: Rapid Construction of Substituted Dihydrothiophene Ureidoformamides at Room Temperature Using Diisopropyl Ethyl Ammonium Acetate: A Green Perspective. Chetan K. Jadhav, et al. ACS Omega. 2020 Nov 17;5(45):29055-29067. PMC7675536, SF5

Caption: . Study of the Reliability of the Proposed Reaction Pathway for the Synthesis of 5-Amino-4-cyano-3-phenyl-N-(phenyl carbamoyl)-2,3-dihydrothiophene-2-carboxamide in the Presence of DIPEAc at Room Temperature.
